Pathway figure: Recycling pathway of polycotton waste textiles in the Circ process using subcritical water treatment: the polyester fraction is hydrolyzed under alkaline conditions to yield TPA, then repolymerized with EG and Sb2O3 to form regenerated PET
Paper: Depolymerization of Polycotton‐Blended Fabrics: Challenges and Opportunities. Elena Rosini, et al. ChemSusChem. 2025 Nov 17;19(1). PMC12767278, F3

Caption: Recycling pathway of polycotton waste textiles in the Circ process using subcritical water treatment: the polyester fraction is hydrolyzed under alkaline conditions to yield TPA, then repolymerized with EG and Sb2O3 to form regenerated PET. Meanwhile, the resulting cellulosic pulp is activated, dissolved in LiCl/DMAc with additives, and spun into regenerated cellulose filaments for textile use
